Reaction: (2R)-homocitrate (MNXM1363997) + 9 hydrogen sulfide (MNXM1366460) + 7 Fe(2+) (MNXM1370983) + N2 (MNXM51036) + Mo2 (MNXM737842) = [7Fe-Mo-9S-C-homocitryl] cluster (MNXM151658) + NH4(+) (MNXM729302)
Not balanced or not checked.

The same reaction in each source database:
- ModelSEED: Molybdenum + 9 H2S + N2 + Homocitrate + 7 Fe+2 = NH3 + 6 H+ + Fe-Mo cofactor

Names: FEMOCOSYN-RXN.c

Source identifiers: ModelSEED rxn19698
MetaNetX MNXR175438
